Reaction: ATP + (R)-1-Aminopropan-2-ol + Adenosyl cobyrinate hexaamide <-> ADP + Phosphate + Adenosyl cobinamide (SABIO-RK)